Ret: innate immunity interactions
Curated in InnateDB. Organism: Mus musculus.

Complex of 5 interactors (physical association). anti bait coimmunoprecipitation, myenteric plexus, PMID 23994200